MNXR169191: reaction in the MetaNetX namespace

Reaction: GDP (MNXM1103285) + a III(4)-a-Fuc-Lc4Cer(d18:1(4E)) (MNXM163314) = a beta-D-Gal-(1->3)-beta-D-GlcNAc-(1->3)-beta-D-Gal-(1->4)-beta-D-Glc-(1<->1')-Cer(d18:1(4E)) (MNXM1103929) + GDP-beta-L-fucose (MNXM1364176)
Not balanced or not checked.
Compounds:
- GDP (MNXM1103285; chebi:58189), C10H12N5O11P2, charge -3, SMILES NC1=NC2=C(N=CN2[C@@H]2O[C@H](COP(=O)([O-])OP(=O)([O-])[O-])[C@@H](O)[C@H]2O)C(=O)N1
- a III(4)-a-Fuc-Lc4Cer(d18:1(4E)) (MNXM163314; chebi:90292), C51H89N2O27*, charge 0, SMILES [*]C(=O)N[C@@H](CO[C@@H]1O[C@H](CO)[C@@H](O[C@@H]2O[C@H](CO)[C@H](O)[C@H](O[C@@H]3O[C@H](CO)[C@@H](O[C@@H]4O[C@@H](C)[C@@H](O)[C@@H](O)[C@@H]4O)[C@H](O[C@@H]4O[C@H](CO)[C@H](O)[C@H](O)[C@H]4O)[C@H]3NC(C)=O)[C@H]2O)[C@H](O)[C@H]1O)[C@H](O)/C=C/CCCCCCCCCCCCC
- a beta-D-Gal-(1->3)-beta-D-GlcNAc-(1->3)-beta-D-Gal-(1->4)-beta-D-Glc-(1<->1')-Cer(d18:1(4E)) (MNXM1103929; chebi:17292), C45H79N2O23*, charge 0, SMILES [*]C(=O)N[C@@H](CO[C@@H]1O[C@H](CO)[C@@H](O[C@@H]2O[C@H](CO)[C@H](O)[C@H](O[C@@H]3O[C@H](CO)[C@@H](O)[C@H](O[C@@H]4O[C@H](CO)[C@H](O)[C@H](O)[C@H]4O)[C@H]3NC(C)=O)[C@H]2O)[C@H](O)[C@H]1O)[C@H](O)/C=C/CCCCCCCCCCCCC
- GDP-beta-L-fucose (MNXM1364176; chebi:57273), C16H23N5O15P2, charge -2, SMILES C[C@@H]1O[C@H](OP(=O)([O-])OP(=O)([O-])OC[C@H]2O[C@@H](N3C=NC4=C3N=C(N)NC4=O)[C@H](O)[C@@H]2O)[C@@H](O)[C@H](O)[C@@H]1O

The same reaction in each source database:
- Rhea 48328: a beta-D-Gal-(1->3)-beta-D-GlcNAc-(1->3)-beta-D-Gal-(1->4)-beta-D-Glc-(1<->1')-Cer(d18:1(4E)) + GDP-beta-L-fucose = a III(4)-a-Fuc-Lc4Cer(d18:1(4E)) + GDP + H(+)
